Organism: Homo sapiens
Location: Isoform 1E:Secreted (Probable)
General function: Involved in G-protein coupled receptor activity
Specific function: Isoform 1E function may be to regulate the availability of functional GABA-B-R1A/GABA-B-R2 heterodimers by competing for GABA-B-R2 dimerization. This could explain the observation that certain small molecule ligands exhibit differential affinity for central versus peripheral sites
Domains: Sushi (PF00084), ANF_receptor (PF01094), 7tm_3 (PF00003)

## Associated metabolites
Calcium; Potassium; gamma-Aminobutyric acid; Baclofen (PMID 8388192, 11752352, 10386831, 19303900, 10444662, 10482760, 10494996, 10545129, 10094428); Progabide (PMID 11752352, 9443561, 2985405); Vigabatrin (PMID 20655489); Phaclofen

## Gene Ontology
Component: membrane part; intrinsic to membrane; cell part; integral to membrane
Function: gaba-b receptor activity; g-protein coupled receptor activity; glutamate receptor activity; transmembrane receptor activity; receptor activity; molecular transducer activity; signal transducer activity
Process: g-protein coupled receptor protein signaling pathway; cell surface receptor linked signaling pathway; signaling pathway; signaling

## References
PMID 14574404, PMID 15489334, PMID 14759258, PMID 9844003, PMID 9872316, PMID 9753614, PMID 9798068, PMID 9933300, PMID 9889352, PMID 10906333, PMID 10773016, PMID 9872744, PMID 14718537, PMID 10402495

Protein: Gamma-aminobutyric acid type B receptor subunit 1 (gene GABBR1, UniProt Q9UBS5, HMDBP02330, locus 6p21.31); also called GABA-B receptor 1, GABA-B-R1, GABA-BR1, GABABR1, Gb1